Pantothenate kinase (CAB1, YDR531W, UniProt Q04430); also called Pantothenic acid kinase

Organism: Saccharomyces cerevisiae S288C
EC: 2.7.1.33
Location: Cytoplasm. Nucleus
General function: Involved in pantothenate kinase activity
Specific function: Plays a role in the physiological regulation of the intracellular CoA concentration

Pathways:
Pantothenate and CoA biosynthesis (PW002463); beta-Alanine metabolism (PW002381); Pantothenate and CoA biosynthesis (ec00770); beta-Alanine metabolism (ec00410)

Metabolites:
Adenosine triphosphate; (R)-Pantothenic acid; D-4'-Phosphopantothenate; (R)-4'-phosphopantothenic acid; hydron; ADP; Pantothenic acid

Gene Ontology:
Function: binding; nucleoside binding; purine nucleoside binding; adenyl nucleotide binding; adenyl ribonucleotide binding; ATP binding; kinase activity; catalytic activity; transferase activity; pantothenate kinase activity; transferase activity, transferring phosphorus-containing groups
Process: cofactor metabolic process; coenzyme metabolic process; coenzyme biosynthetic process; coenzyme A biosynthetic process; metabolic process; cellular metabolic process

References:
PMID 9169867, PMID 14562095, PMID 14562106